Pathway figure: Early molecular events leading to COFILIN phosphorylation during mouse sperm capacitation are essential for acrosomal exocytosis
Paper: The early molecular events leading to COFILIN phosphorylation during mouse sperm capacitation are essential for acrosomal exocytosis. Liza J. Schiavi-Ehrenhaus, et al. J Biol Chem. 2022 Jun;298(6):101988. PMC9142561, F9
Automatic matches of the figure's words to Homo sapiens gene names (unchecked): RHOA, LIMK1, SSH1, AR
Automatic matches of the figure's words to Mus musculus gene names (unchecked): Rhoa, Limk1, Ssh1, Ar

Caption: Working model. Stimulation of RHOA/C-ROCK1 and RAC1-PAK4 pathways during early steps of capacitation induces LIMK1 activation and SSH1 phosphatase inhibition. The consequent phosphorylation of COFILIN in Ser3 inhibits its actin severing activity allowing the first actin polymerization event. This signaling cascade is an essential step for preparing the sperm to undergo AR. The thickness of the dashed arrows indicates the magnitude of the contribution of that pathway. AR, acrosomal exocytosis; LIMK1, LIM-kinase 1; PAK, p21-activated kinase; pLIMK1, phosphorylated LIMK1; ROCK, Rho-associated activated kinase; SSH, Slingshot family of protein phosphatase.
